PISRT1 (Homo sapiens): relations recorded in Comparative Toxicogenomics Database

PISRT1 is affected by aflatoxin B1 [PMID 27153756].